Relations between molecules in a Saccharomyces cerevisiae pathway from KEGG.
These relations were computed from reaction records, so a cited paper may support only one of the underlying steps.

- L-cysteine is consumed under control of NFS1.
- Each of 4-amino-2-methyl-5-diphosphooxymethylpyrimidine, 4-methyl-5-(2-phosphonooxyethyl)thiazole is used to produce thiamine(1+) monophosphate.
- 4-amino-5-hydroxymethyl-2-methylpyrimidine is used to produce 4-amino-2-methyl-5-phosphooxymethylpyrimidine.
- L-cysteine is used to produce L-alanine.
- 5-(2-hydroxyethyl)-4-methylthiazole is used to produce 4-methyl-5-(2-phosphonooxyethyl)thiazole.
- 4-amino-2-methyl-5-phosphooxymethylpyrimidine is used to produce 4-amino-2-methyl-5-diphosphooxymethylpyrimidine.
- thiamine(1+) diphosphate is used to produce Thiamin triphosphate.
- NFS1 controls production of L-alanine.
- 4-amino-2-methyl-5-diphosphooxymethylpyrimidine reacts with 4-methyl-5-(2-phosphonooxyethyl)thiazole.

Genes (1): NFS1
Small molecules (10): 4-amino-2-methyl-5-diphosphooxymethylpyrimidine; 4-amino-2-methyl-5-phosphooxymethylpyrimidine; 4-amino-5-hydroxymethyl-2-methylpyrimidine; 4-methyl-5-(2-phosphonooxyethyl)thiazole; 5-(2-hydroxyethyl)-4-methylthiazole; L-alanine; L-cysteine; Thiamin triphosphate; thiamine(1+) diphosphate; thiamine(1+) monophosphate

Pathway: Thiamine metabolism
Linked maps: Cysteine metabolism; Purine metabolism